A biochemical reaction

[Equation]
all-trans-Nonaprenyl diphosphate + 4-Hydroxybenzoate <=> Diphosphate + 3-Nonaprenyl-4-hydroxybenzoate

[Compounds]
- Diphosphate (C00013, H4P2O7)
- 4-Hydroxybenzoate (C00156, C7H6O3)
- 3-Nonaprenyl-4-hydroxybenzoate (C03885, C52H78O3)
- all-trans-Nonaprenyl diphosphate (C04145, C45H76O7P2)

[Substrate-product pairs]
- 4-Hydroxybenzoate / 3-Nonaprenyl-4-hydroxybenzoate (RC00209)
- 3-Nonaprenyl-4-hydroxybenzoate / all-trans-Nonaprenyl diphosphate (RC02895)

[Pathways]
- Biosynthesis of secondary metabolites (map01110)

The reaction described above: solanesyl-diphosphate:4-hydroxybenzoate nonaprenyltransferase
KEGG reaction R07273

[Enzymes]
- 4-hydroxybenzoate polyprenyltransferase (EC 2.5.1.39)

[Orthologs]
- 4-hydroxybenzoate polyprenyltransferase (COQ2, K06125): human COQ2; budding yeast COQ2; Arabidopsis PPT1

[Cross-references]
- RHEA: 17712
